Automatic matches of the figure's words to Homo sapiens gene names (unchecked): TST, CBS, VIT, CAT

Caption: Pathways of H2S production. Cysteine is produced from homocysteine via transsulfuration pathway mediated by cystathionine β-synthase (CBS) and cystathionine gamma-lyase (CSE, CGL or CTH). H2S is produced from homocysteine and cysteine by CBS and CSE. 3-Mercaptopyruvate sulfurtransferase (3-MST) generates 3-MST-cysteine persulfide (MST-SSH) utilizing mercaptopyruvate which is produced from cysteine by cysteine aminotransferase (CAT). H2S is released from MST-SSH via non-enzymatic reaction or catalytic activity of thioredoxin (Trx). H2S is oxidized by sulfide oxidation unit (SOU) to produce thiosulfate and sulfate utilizing O2 as described in the “H2S catabolism” section. H2S is generated from thiosulfate by non-enzymatic reaction using reductants in hypoxia or catalytic activity of thiosulfate sulfurtransferase (TST) or 3-MST. H2S is non-enzymatically produced from cysteine in an iron (Fe3+)- and vitamin B6-dependent manner
Paper: Emerging pharmacological tools to control hydrogen sulfide signaling in critical illness. Eizo Marutani, et al. Intensive Care Med Exp. 2020 Dec;8:5. PMC6994583, F1
Pathway figure: Pathways of H2S production
